Complex: Heterotrimeric G protein complex (GNAI1, GNB3, GNG7)
Species: Homo sapiens
Database: CORUM
Synonyms: GNAI1-GNB3-GNG7 complex; G protein alpha-beta-gamma trimer; G-protein alphai1-beta3-gamma7 complex
Functions: heterotrimeric G-protein complex; signal transduction; regulation of G protein-coupled receptor signaling pathway
Cell line: Sf9 cells
Purification: coimmunoprecipitation
Reference: PMID 25733868

Subunits (3):
- GNAI1 (G protein subunit alpha i1): Guanine nucleotide-binding protein G(i) subunit alpha-1
- GNB3 (G protein subunit beta 3): Guanine nucleotide-binding protein G(I)/G(S)/G(T) subunit beta-3
- GNG7 (G protein subunit gamma 7): Guanine nucleotide-binding protein G(I)/G(S)/G(O) subunit gamma-7
